Organism: Arabidopsis thaliana
Source: AraCyc 15.0

Reaction steps:
1. ADP + a reduced thioredoxin => dADP + an oxidized thioredoxin + H2O (EC 1.17.4.1)
   enzyme: ribonucleoside-diphosphate reductase, encoded by AT3G23580.1 + AT2G21790.1; cofactors: binuclear non-heme iron cluster; evidence: experimental, PMID 10542051, 17346262, 7821432
   enzyme: ribonucleoside-diphosphate reductase, encoded by AT5G40942.1; evidence: experimental, PMID 16399800
2. dADP + ATP => dATP + ADP (EC 2.7.4.6)
   enzyme: nucleoside-diphosphate kinase, encoded by AT4G09320.1; evidence: computational

Genes (9): RNR2A, RNR1, RNR2B, NDPK1, AT4G23900, AT1G17410, AT4G23895, NDPK3, NDPK2

Pathway name: adenosine deoxyribonucleotides de novo biosynthesis

Identifier: PWY-7227
Pathway class: Adenosine Deoxyribonucleotide De Novo Biosynthesis
Part of: superpathway of purine nucleotides de novo biosynthesis I
Linked pathways: ADP -> adenosine ribonucleotides de novo biosynthesis
Evidence: experimental

Summary:
Once ADP is formed (see adenosine ribonucleotides de novo biosynthesis) it can be converted to the deoxy form, dADP (dADP), by the enzyme ribonucleoside diphosphate reductase. The enzyme can only accept ribonucleoside diphosphates, and is inacative with the mono- or triphosphate forms.

dADP is phosphorylated to the DNA precursor dATP (dATP) by the broad-substrate range nucleoside diphosphate kinase.
